MNXR142918: Exchange of 7,8-dihydroneopterin 3-triphosphate(4-)

Reaction: 7,8-dihydroneopterin 3'-triphosphate (MNXM1369355) [side 1] = 7,8-dihydroneopterin 3'-triphosphate (MNXM1369355) [side 2]
Mass and charge balanced. Transport between compartments.
Compounds:
- 7,8-dihydroneopterin 3'-triphosphate (MNXM1369355; chebi:58462), C9H12N5O13P3, charge -4, SMILES NC1=NC2=C(N=C([C@H](O)[C@H](O)COP(=O)([O-])OP(=O)([O-])OP(=O)([O-])[O-])CN2)C(=O)N1

The same reaction in each source database:
- BiGG EX_ahdt_e (Exchange of 7,8-dihydroneopterin 3-triphosphate(4-)): 2-Amino-4-hydroxy-6-(erythro-1,2,3-trihydroxypropyl)dihydropteridine triphosphate [model boundary] = 2-Amino-4-hydroxy-6-(erythro-1,2,3-trihydroxypropyl)dihydropteridine triphosphate [extracellular]
